# RAF1
Type: protein
Organism: Homo sapiens
Identifier: P04049
Protein name: RAF proto-oncogene serine/threonine-protein kinase

Curated causal relations that act on it:
- CNKSR1 (Connector enhancer of kinase suppressor of ras 1) up-regulates RAF1 by binding.
  Evidence (PMID 15845549; Homo sapiens): Here we demonstrate that the connector enhancer of ksr1, cnk1, mediates src-dependent tyrosine phosphorylation and activation of raf-1. Cnk1 binds preactivated raf-1 and activated src and forms a trimeric complex.
- CNKSR2 (Connector enhancer of kinase suppressor of ras 2) up-regulates RAF1 by binding.
  Evidence (PMID 14597674; Homo sapiens): We show cnk2 interacts with raf. cnk2 interacts with the gef domain of rlf and with both the regulatory and catalytic domains of raf. The raf interaction was also mapped to the carboxyl-terminal half of cnk2. Overexpression of cnk2 results in inhibition of the mapk signaling pathway.
- HRAS (GTPase HRas) up-regulates RAF1 by binding.
  Evidence (PMID 21779497; Homo sapiens): The first RAS effector pathway to be identified was the RAF-MEK-ERK pathway. This pathway is an essential, shared element of mitogenic signaling involving tyrosine kinase receptors, leading to a wide range of cellular responses, including growth, differentiation, inflammation, and apoptosis.23 The RAF family of proteins (Raf-1, A-Raf, and B-Raf) is serine/threonine kinases that bind to the effector region of RAS-GTP, thus inducing translocation of the protein to the plasma membrane.
  Evidence (PMID 9020159; Homo sapiens): We have examined whether the other two members of the Raf family, A-Raf and B-Raf, are regulated in a similar way to Raf-1. A-Raf behaves like Raf-1, being weakly activated by oncogenic Ras more strongly activated by oncogenic Src, and these signals synergize to give maximal activation. B-Raf by contrast is strongly activated by oncogenic Ras alone and is not activated by oncogenic Src.
- KRAS (GTPase KRas) up-regulates RAF1 by binding.
  Evidence (PMID 10882715; Homo sapiens): Among other effectors, active ras binds and activates the raf kinase, iniziating a kinase cascade involving serine phosporylation of mek1/2 (mapkk) and tyrosine and threonine phosphorylation of erk1/2. the raf family of proteins (raf-1, a-raf, and b-raf) is serine/threonine kinases that bind to the effector region of ras-gtp, thus inducing translocation of the protein to the plasma membrane. Once there, raf proteins are activated and phosphorylated by different protein kinases.. Association of ras with the mapk kinase kinase, raf, initiates the raf mek erk map kinase cascade.
  Evidence (PMID 16293107; Homo sapiens): Among other effectors, active ras binds and activates the raf kinase, iniziating a kinase cascade involving serine phosporylation of mek1/2 (mapkk) and tyrosine and threonine phosphorylation of erk1/2. the raf family of proteins (raf-1, a-raf, and b-raf) is serine/threonine kinases that bind to the effector region of ras-gtp, thus inducing translocation of the protein to the plasma membrane. Once there, raf proteins are activated and phosphorylated by different protein kinases.. Association of ras with the mapk kinase kinase, raf, initiates the raf mek erk map kinase cascade.
- KSR1 (Kinase suppressor of Ras 1) up-regulates the activity of RAF1 by binding.
  Evidence (PMID 29433126; Homo sapiens, HEK-293 cell): In mammals, RAF family kinases include three catalytically competent enzymes (ARAF, BRAF and CRAF) and two pseudokinases (KSR1 and KSR2) that have been described as scaffolds owing to their apparent ability to bridge RAF isoforms and their substrate, mitogen-activated protein kinase kinase (MEK).Kinase suppressor of Ras (KSR) pseudokinases were also shown to dimerize with kinase-competent RAFs to stimulate catalysis allosterically.
- KSR2 (Kinase suppressor of Ras 2) up-regulates the activity of RAF1 by binding.
  Evidence (PMID 29433126; Homo sapiens, HEK-293 cell): In mammals, RAF family kinases include three catalytically competent enzymes (ARAF, BRAF and CRAF) and two pseudokinases (KSR1 and KSR2) that have been described as scaffolds owing to their apparent ability to bridge RAF isoforms and their substrate, mitogen-activated protein kinase kinase (MEK).Kinase suppressor of Ras (KSR) pseudokinases were also shown to dimerize with kinase-competent RAFs to stimulate catalysis allosterically.
- PPP2R2A (Serine/threonine-protein phosphatase 2A 55 kDa regulatory subunit B alpha isoform) up-regulates the activity of RAF1 by binding.
  Evidence (PMID 16239230; Homo sapiens, HEK-293 cell): ... the PP2A holoenzymes ABC and ABC act downstream of Ras and upstream of MEK1 to promote activation of this MAPK signaling cascade. Furthermore both PP2A holoenzymes were found to associate with Raf1 and catalyze dephosphorylation of inhibitory phospho-Ser-259.
- PPP2R5D (Serine/threonine-protein phosphatase 2A 56 kDa regulatory subunit delta isoform) up-regulates the activity of RAF1 by binding.
  Evidence (PMID 16239230; Homo sapiens, HEK-293 cell): ... the PP2A holoenzymes ABC and ABC act downstream of Ras and upstream of MEK1 to promote activation of this MAPK signaling cascade. Furthermore both PP2A holoenzymes were found to associate with Raf1 and catalyze dephosphorylation of inhibitory phospho-Ser-259.
- WDR83 (WD repeat domain-containing protein 83) up-regulates RAF1 by binding.
  Evidence (PMID 15118098; Homo sapiens): Morg1 specifically associates with several components of the erk pathway, including mp1, raf-1, mek, and erk, and stabilizes their assembly into an oligomeric complex.
- PP2CA_R1A_R2A (complex: PPP2R1A, PPP2R2A, PPP2CA) up-regulates the activity of RAF1 by dephosphorylation at Ser259 (SQRQRSTsTPNVHMV).
  Evidence (PMID 16239230; Homo sapiens, HEK-293 cell): ... the PP2A holoenzymes ABC and ABC act downstream of Ras and upstream of MEK1 to promote activation of this MAPK signaling cascade. Furthermore both PP2A holoenzymes were found to associate with Raf1 and catalyze dephosphorylation of inhibitory phospho-Ser-259.
- PP2Ca_R1A_Bd (complex: PPP2R1A, PPP2CA, PPP2R5D) up-regulates the activity of RAF1 by dephosphorylation at Ser259 (SQRQRSTsTPNVHMV).
  Evidence (PMID 16239230; Homo sapiens, HEK-293 cell): ... the PP2A holoenzymes ABC and ABC act downstream of Ras and upstream of MEK1 to promote activation of this MAPK signaling cascade. Furthermore both PP2A holoenzymes were found to associate with Raf1 and catalyze dephosphorylation of inhibitory phospho-Ser-259.
- PPP1CA (Serine/threonine-protein phosphatase PP1-alpha catalytic subunit) up-regulates the activity of RAF1 by dephosphorylation at Ser259 (SQRQRSTsTPNVHMV).
  Evidence (PMID 16630891; Homo sapiens): We have identified a complex comprised of Shoc2/Sur-8 and the catalytic subunit of protein phosphatase 1 (PP1c) as a highly specific M-Ras effector. M-Ras targets Shoc2-PP1c to stimulate Raf activity by dephosphorylating the S259 inhibitory site of Raf proteins
- PPP2CA (Serine/threonine-protein phosphatase 2A catalytic subunit alpha isoform) up-regulates RAF1 by dephosphorylation.
  Evidence (PMID 16239230; Homo sapiens, kidney): Both pp2a holoenzymes were found to associate with raf1 and catalyze dephosphorylation of inhibitory phospho-ser-259. Together these findings indicate that pp2a abalphac and abdeltac holoenzymes function as positive regulators of raf1-mek1/2-erk1/2 signaling by targeting raf1.
- AMPK (complex: PRKAB2, PRKAG1, PRKAA2, PRKAA1, PRKAG3, PRKAG2, PRKAB1) up-regulates RAF1 by phosphorylation at Ser621 (PKINRSAsEPSLHRA).
  Evidence (PMID 9091312; Homo sapiens): Ampk also phosphorylated full-length, kinase-defective raf-1 (k375m) to generate two [32p]phosphopeptides, one co-migrating with synthetic tryptic peptide containing phospho-ser621 and the other with phospho-ser259
- JAK2 (Tyrosine-protein kinase JAK2) up-regulates the activity of RAF1 by phosphorylation at Tyr341 (GQRDSSYyWEIEASE), Tyr340 (RGQRDSSyYWEIEAS).
  Evidence (PMID 8876196; Mus musculus, CTLL-2 cell): JAK2 phosphorylated Raf-1. e sites at 340/341 are indeed phosphorylated by JAK2 and that this phosphorylation represents a major component of the activation process.
- KSR1 (Kinase suppressor of Ras 1) up-regulates RAF1 by phosphorylation at Thr269 (NVHMVSTtLPVDSRM).
  Evidence (PMID 11134016; Homo sapiens): Here we show that phosphorylation of c-raf-1 on thr(269) by ksr is necessary for optimal activation in response to egf stimulation.
- MAP2K1 (Dual specificity mitogen-activated protein kinase kinase 1) up-regulates the activity of RAF1 by phosphorylation at Ser338 (RPRGQRDsSYYWEIE).
  Evidence (PMID 23360980; Homo sapiens): In addition, though MEK-1 was able to induce C-Raf phosphorylation at the S338 site, which was shown to play a role in C-Raf activation by certain growth factors [ xref ], MEK-1 was able to bind and activate the S338/339A C-Raf mutant, suggesting that the MEK-1-induced C-Raf activation does not require phosphorylation at these sites ( xref , lanes 4, 5, left panel and lanes 6–9, right panel). MEK-1-induced C-Raf activation is Ras independent.
- PAK1 (Serine/threonine-protein kinase PAK 1) up-regulates RAF1 by phosphorylation at Ser339 (PRGQRDSsYYWEIEA), Ser338 (RPRGQRDsSYYWEIE).
  Evidence (PMID 18775988; Homo sapiens): P21-activated protein kinases (paks) are serine/threonine protein kinases that phosphorylate raf-1 at ser-338 and ser-339.
- PAK3 (Serine/threonine-protein kinase PAK 3) up-regulates RAF1 by phosphorylation at Ser338 (RPRGQRDsSYYWEIE).
  Evidence (PMID 9823899; Homo sapiens): The protein kinase pak3 positively regulates raf-1 activity through phosphorylation of serine 338.
- PAK6 (Serine/threonine-protein kinase PAK 6) up-regulates the activity of RAF1 by phosphorylation at Ser338 (RPRGQRDsSYYWEIE).
  Evidence (PMID 18465753; Homo sapiens): PAK5 phosphorylates Raf-1 on serine 338 and stimulates Raf-1 activity.
- PDPK1 (3-phosphoinositide-dependent protein kinase 1) up-regulates the activity of RAF1 by phosphorylation.
  Evidence (PMID 29575487; Homo sapiens): PDK1, but not PKCs, phosphorylate and activate Raf1 in MAPK pathway when platelets are stimulated with 2MeSADP.
- PKN1 (Serine/threonine-protein kinase N1) up-regulates RAF1 by phosphorylation at Ser339 (PRGQRDSsYYWEIEA), Ser338 (RPRGQRDsSYYWEIE).
  Evidence (PMID 15849194; Homo sapiens): P21-activated kinase 1 (pak1)-dependent phosphorylation of raf-1 regulates its mitochondrial localization, phosphorylation of bad, and bcl-2 association. moreover, the mitochondrial translocation of raf-1 and the interaction between raf-1 and bcl-2 are regulated by raf-1 phosphorylation at ser-338/ser-339.
  Evidence (PMID 11733498; Homo sapiens): Interaction between active pak1 and raf-1 is necessary for phosphorylation and activation of raf-1.
- PLK1 (Serine/threonine-protein kinase PLK1) up-regulates the activity of RAF1 by phosphorylation at Ser339 (PRGQRDSsYYWEIEA), Ser338 (RPRGQRDsSYYWEIE).
  Evidence (PMID 27003818; Homo sapiens): An in vitro kinase assay demonstrated that PLK1 directly phosphorylated CRAF at S338 and S339, but not at S621 (Figure 8C). These results demonstrate that PLK1 increases the stability of CRAF protein by preventing proteasome degradation.
  Evidence (PMID 27003818; Homo sapiens): An in vitro kinase assay demonstrated that PLK1 directly phosphorylated CRAF at S338 and S339, but not at S621 (XREF_FIG). These results demonstrate that PLK1 increases the stability of CRAF protein by preventing proteasome degradation.
- PRKCA (Protein kinase C alpha type) up-regulates RAF1 by phosphorylation at Ser619 (SLPKINRsASEPSLH), Ser497 (ATVKSRWsGSQQVEQ).
  Evidence (PMID 12551925; Homo sapiens): Pkc can effectively phosphorylate raf-1, this is a direct effect of activated pkc and not the result of raf-1 autophosphorylation.
  Evidence (PMID 8288587; Homo sapiens): Pkc can effectively phosphorylate raf-1, this is a direct effect of activated pkc and not the result of raf-1 autophosphorylation.
- PRKCB (Protein kinase C beta type) up-regulates RAF1 by phosphorylation at Ser497 (ATVKSRWsGSQQVEQ), Ser619 (SLPKINRsASEPSLH).
  Evidence (PMID 8288587; Homo sapiens): Pkc can effectively phosphorylate raf-1, this is a direct effect of activated pkc and not the result of raf-1 autophosphorylation. the sites of pkc-mediated raf-1 phosphorylation are deduced to be ser497 and ser619.
- PRKCG (Protein kinase C gamma type) up-regulates RAF1 by phosphorylation at Ser497 (ATVKSRWsGSQQVEQ), Ser619 (SLPKINRsASEPSLH).
  Evidence (PMID 8288587; Homo sapiens): Pkc can effectively phosphorylate raf-1, this is a direct effect of activated pkc and not the result of raf-1 autophosphorylation.
- RAF1 (RAF proto-oncogene serine/threonine-protein kinase) up-regulates the activity of RAF1 by phosphorylation at Ser621 (PKINRSAsEPSLHRA).
  Evidence (PMID 19595761; Chlorocebus aethiops): We show that phosphorylation of s621 turns over rapidly and is enriched in the activated pool of endogenous raf-1. The phosphorylation on this site can be mediated by raf-1 itself but also by other kinase(s)
- SRC (Proto-oncogene tyrosine-protein kinase Src) up-regulates RAF1 by phosphorylation at Tyr340 (RGQRDSSyYWEIEAS), Tyr341 (GQRDSSYyWEIEASE).
  Evidence (PMID 10998357; Homo sapiens): We also show that phosphorylation of raf-1 on serine 338 by pak1 and tyrosines 340 and 341 by src relieves autoinhibition and that this occurs through a specific decrease in the binding of the raf-1 regulatory domain to its catalytic domain.
  Evidence (PMID 7692235; Homo sapiens): We also show that phosphorylation of raf-1 on serine 338 by pak1 and tyrosines 340 and 341 by src relieves autoinhibition and that this occurs through a specific decrease in the binding of the raf-1 regulatory domain to its catalytic domain.
  Evidence (PMID 12551923; Homo sapiens): We also show that phosphorylation of raf-1 on serine 338 by pak1 and tyrosines 340 and 341 by src relieves autoinhibition and that this occurs through a specific decrease in the binding of the raf-1 regulatory domain to its catalytic domain.
- NRAS (GTPase NRas) up-regulates RAF1 by relocalization.
  Evidence (PMID 21779497; Homo sapiens; Translocation from Cytosol to Membrane): The raf family of proteins (raf-1, a-raf, and b-raf) bind to the effector region of ras-gtp, thus inducing translocation of the protein to the plasma membrane. Once there, raf proteins are activated and phosphorylated by different protein kinases.
- PEBP1 (Phosphatidylethanolamine-binding protein 1) down-regulates RAF1 by binding.
  Evidence (PMID 10490027; Homo sapiens): Suppression of raf-1 kinase activity and map kinase by rkip. Rkip binds to raf-1, mek and erk, but not to ras.
- SPRY4 (Protein sprouty homolog 4) down-regulates the activity of RAF1 by binding.
  Evidence (PMID 12717443; Homo sapiens): Here we show that mammalian Sprouty4 suppresses vascular epithelial growth factor (VEGF)-induced, Ras-independent activation of Raf1 but does not affect epidermal growth factor (EGF)-induced, Ras-dependent activation of Raf1. Sprouty4 binds to Raf1 through its carboxy-terminal cysteine-rich domain, and this binding is necessary for the inhibitory activity of Sprouty4.
- 1-methyl-5-[[2-[5-(trifluoromethyl)-1H-imidazol-2-yl]-4-pyridinyl]oxy]-N-[4-(trifluoromethyl)phenyl]-2-benzimidazolamine (chemical) down-regulates RAF1 by chemical inhibition.
  Evidence (Other; Homo sapiens; Selleck)
- 2-chloro-5-(2-phenyl-5-pyridin-4-yl-1H-imidazol-4-yl)phenol (chemical) down-regulates RAF1 by chemical inhibition.
  Evidence (PMID 12970777; Homo sapiens): The raf inhibitor l-779,450. This raf inhibitor was less effective on b-raf- or mek1-responsive cells, demonstrating the specificity of this drug.
- 3-(2-cyanopropan-2-yl)-N-[4-methyl-3-[(3-methyl-4-oxo-6-quinazolinyl)amino]phenyl]benzamide (chemical) down-regulates RAF1 by chemical inhibition.
  Evidence (Other; Homo sapiens; Selleck)
- 4-methyl-3-[[1-methyl-6-(3-pyridinyl)-4-pyrazolo[3,4-d]pyrimidinyl]amino]-N-[3-(trifluoromethyl)phenyl]benzamide (chemical) down-regulates RAF1 by chemical inhibition.
  Evidence (Other; Homo sapiens; Selleck)
- Raf265 derivative (chemical) down-regulates RAF1 by chemical inhibition.
  Evidence (Other; Homo sapiens; Selleck)
- ZM 336372 (chemical) down-regulates RAF1 by chemical inhibition.
  Evidence (Other; Homo sapiens; Selleck)
- dabrafenib (chemical) down-regulates the activity of RAF1 by chemical inhibition.
  Evidence (PMID 24720932; in vitro): Dabrafenib is known to inhibit V600E, V600K and V600D BRAF enzymes with in vitro IC50 values of 0.65, 0.5 and 1.84 nM, respectively. Dabrafenib can inhibit wild-type BRAF and CRAF kinases with IC50 values of 3.2 and 5.0 nM. Other kinases (SIK1, NEK111 and LIMK1) can be inhibited by dabrafenib when administered in high concentrations
- regorafenib (chemical) down-regulates RAF1 by chemical inhibition.
  Evidence (Other; Homo sapiens; Selleck)
- sorafenib (chemical) down-regulates RAF1 by chemical inhibition.
  Evidence (PMID 21654832; Homo sapiens): Inhibition of map kinases mek, jnk, p38, and multikinases (braf, craf, vegfp by sorafenib) in wm-115 and m14 human melanoma cell lines led to either significant reduction or complete inhibition of the plk-1 protein expression.
- sorafenib tosylate (chemical) down-regulates the activity of RAF1 by chemical inhibition.
  Evidence (PMID 16757355; in vitro): This effort culminated in the identification of the clinical candidate BAY 43-9006 (Sorafenib, Nexavar), which has recently been approved by the FDA for advanced renal cell carcinoma in phase III clinical trials. Sorafenib inhibited the kinase activity of both C-RAF and B-RAF (wild type and V600E mutant).
- CDC25A (M-phase inducer phosphatase 1) down-regulates RAF1 by dephosphorylation.
  Evidence (PMID 7744247; Homo sapiens): Cdc25a can act on substrates other than cdks, since it dephosphorylates the homeodomain transcription factor cut and interacts with and dephosphorylates the proto-oncogene raf-1, resulting in a significant decrease in raf-1 kinase activity
- PHLPP1 (PH domain leucine-rich repeat-containing protein phosphatase 1) down-regulates the activity of RAF1 by dephosphorylation at Ser338 (RPRGQRDsSYYWEIE).
  Evidence (PMID 24530606; Mus musculus): PHLPP1 and PHLPP2 dephosphorylate RAF1 to reduce its signaling, increase the invasive and migratory activities of CRC cells, and activate the epithelial-mesenchymal transition. In Apc(Min) mice, loss of PHLPP1 promotes tumor progression.
- PPP5C (Serine/threonine-protein phosphatase 5) down-regulates the activity of RAF1 by dephosphorylation at Ser338 (RPRGQRDsSYYWEIE).
  Evidence (PMID 16892053; in vitro): Protein phosphatase 5 (PP5) was identified as an inactivator that associates with Raf-1 on growth factor stimulation and selectively dephosphorylates an essential activating site, Ser 338. The PP5-mediated dephosphorylation of Ser 338 inhibited Raf-1 activity and downstream signalling to MEK
- AKT (protein family: AKT1, AKT2, AKT3) down-regulates RAF1 by phosphorylation at Ser259 (SQRQRSTsTPNVHMV).
  Evidence (PMID 16854453; Homo sapiens, breast cancer cell, prostate gland cancer cell): Akt and protein kinase a (pka) phosphorylate s259 on raf-1 and inhibit its activity.
  Evidence (PMID 10576741; Homo sapiens, myoblast, muscle, myotube): The stage-specific inhibitory action of Akt correlated with its stage-specific ability to form a complex with Raf, suggesting the existence of differentially expressed mediators of an inhibitory Akt-Raf complex.
  Evidence (PMID 14967450; Homo sapiens): Akt negatively regulates the raf and gsk-3 kinases and the cell cycle regulatory transcription factor fkhr.
- AKT1 (RAC-alpha serine/threonine-protein kinase) down-regulates RAF1 by phosphorylation at Ser259 (SQRQRSTsTPNVHMV).
  Evidence (PMID 22798428; Homo sapiens): Akt negatively regulates the raf and gsk-3 kinases and the cell cycle regulatory transcription factor fkhr.
  Evidence (PMID 16854453; Homo sapiens, breast cancer cell, prostate gland cancer cell): Akt and protein kinase a (pka) phosphorylate s259 on raf-1 and inhibit its activity.
  Evidence (PMID 10576741; Homo sapiens, myoblast, muscle, myotube): Akt and protein kinase a (pka) phosphorylate s259 on raf-1 and inhibit its activity.
- AKT2 (RAC-beta serine/threonine-protein kinase) down-regulates the activity of RAF1 by phosphorylation.
  Evidence (PMID 10576742; Homo sapiens, breast cancer cell): Akt (protein kinase b), a member of a different signaling pathway that also regulates these responses, interacted with raf and phosphorylated this protein at a highly conserved serine residue in its regulatory domain in vivo. This phosphorylation of raf by akt inhibited activation of the raf-mek-erk signaling pathway and shifted the cellular response in a human breast cancer cell line from cell cycle arrest to proliferation.
- AMPK (complex: PRKAB2, PRKAG1, PRKAA2, PRKAA1, PRKAG3, PRKAG2, PRKAB1) down-regulates RAF1 by phosphorylation at Ser259 (SQRQRSTsTPNVHMV).
  Evidence (PMID 11971957; Homo sapiens): Mutation of serine 259 increased the basal raf-1 activity and rendered it largely resistant to inhibition by pka.
- ERK1/2 (protein family: MAPK3, MAPK1) down-regulates RAF1 by phosphorylation at Ser301 (SSSPNNLsPTGWSQP).
  Evidence (PMID 9922370; Homo sapiens): Mapkerk1/2 is also able to phopshorylate the egf receptor, the ras exchange factor sos, mkkkraf1, and mkkmek1. The phosphorylation of each of these proteins by mapkerk1/2 is believed to reduce their catalytic activity
  Evidence (PMID 16407412; Homo sapiens): Using mass spectrometry, we identified raf-1 phosphorylation on three sp motif sites: s289/s296/s301. These sites were phosphorylated by extracellular signal-regulated kinase (erk)-1 in vitro, and their phosphorylation in vivo was dependent on endogenous erk activity. Functionally, erk-1 expression sustains raf-1 activation in a manner dependent on raf-1 phosphorylation on the identified sites, and s289/296/301a substitution markedly decreases the in vivo activity of raf-1 s259a.
- ERK1/2 (protein family: MAPK3, MAPK1) down-regulates the activity of RAF1 by phosphorylation at Ser296 (SPSALSSsPNNLSPT), Ser289 (RSHSESAsPSALSSS).
  Evidence (PMID 15664191; Mus musculus): Here, we identify six residues of Raf-1 (S29, S43, S289, S296, S301, and S642) that become hyperphosphorylated in a manner coincident with Raf-1 inactivation.   Five of the identified sites are proline-directed targets of activated ERK, and phosphorylation of all six sites requires MEK signaling, indicating a negative feedback mechanism. Hyperphosphorylation of these six sites inhibits the Ras/Raf-1 interaction and desensitizes Raf-1 to additional stimuli. FLAG-Raf-1 phosphorylated by activated ERK2
- Gbeta (protein family: GNB5, GNB3, GNB1, GNB2, GNB4) down-regulates RAF1 by phosphorylation.
  Evidence (PMID 16407412; Homo sapiens; inferred from 70% family members): Using mass spectrometry, we identified raf-1 phosphorylation on three sp motif sites: s289/s296/s301. These sites were phosphorylated by extracellular signal-regulated kinase (erk)-1 in vitro, and their phosphorylation in vivo was dependent on endogenous erk activity. Functionally, erk-1 expression sustains raf-1 activation in a manner dependent on raf-1 phosphorylation on the identified sites, and s289/296/301a substitution markedly decreases the in vivo activity of raf-1 s259a.
- MAPK1 (Mitogen-activated protein kinase 1) down-regulates the activity of RAF1 by phosphorylation at Ser43 (FGYQRRAsDDGKLTD), Ser642 (NACTLTTsPRLPVF), Ser289 (RSHSESAsPSALSSS), Ser29 (FDGSSCIsPTIVQQF), Ser296 (SPSALSSsPNNLSPT), Ser301 (SSSPNNLsPTGWSQP).
  Evidence (PMID 15664191; Mus musculus, NIH-3T3 cell): Here, we identify six residues of Raf-1 (S29, S43, S289, S296, S301, and S642) that become hyperphosphorylated in a manner coincident with Raf-1 inactivation.   Five of the identified sites are proline-directed targets of activated ERK, and phosphorylation of all six sites requires MEK signaling, indicating a negative feedback mechanism. Hyperphosphorylation of these six sites inhibits the Ras/Raf-1 interaction and desensitizes Raf-1 to additional stimuli. FLAG-Raf-1 phosphorylated by activated ERK2
- MAPK1 (Mitogen-activated protein kinase 1) down-regulates RAF1 by phosphorylation.
  Evidence (PMID 9922370; Homo sapiens): Mapkerk1/2 is also able to phopshorylate the egf receptor, the ras exchange factor sos, mkkkraf1, and mkkmek1. The phosphorylation of each of these proteins by mapkerk1/2 is believed to reduce their catalytic activity
- MAPK3 (Mitogen-activated protein kinase 3) down-regulates RAF1 by phosphorylation at Ser301 (SSSPNNLsPTGWSQP).
  Evidence (PMID 15664191; Homo sapiens): Mapkerk1/2 is also able to phopshorylate the egf receptor, the ras exchange factor sos, mkkkraf1, and mkkmek1. The phosphorylation of each of these proteins by mapkerk1/2 is believed to reduce their catalytic activity. previous studies have shown that phosphorylation is required for raf-1 activation, and here, we identify six phosphorylation sites that contribute to the downregulation of raf-1 after mitogen stimulation. Five of the identified sites are proline-directed targets of activated erk
  Evidence (PMID 16407412; Homo sapiens): Using mass spectrometry, we identified raf-1 phosphorylation on three sp motif sites: s289/s296/s301. These sites were phosphorylated by extracellular signal-regulated kinase (erk)-1 in vitro, and their phosphorylation in vivo was dependent on endogenous erk activity. Functionally, erk-1 expression sustains raf-1 activation in a manner dependent on raf-1 phosphorylation on the identified sites, and s289/296/301a substitution markedly decreases the in vivo activity of raf-1 s259a.
  Evidence (PMID 9922370; Homo sapiens): Mapkerk1/2 is also able to phopshorylate the egf receptor, the ras exchange factor sos, mkkkraf1, and mkkmek1. The phosphorylation of each of these proteins by mapkerk1/2 is believed to reduce their catalytic activity. previous studies have shown that phosphorylation is required for raf-1 activation, and here, we identify six phosphorylation sites that contribute to the downregulation of raf-1 after mitogen stimulation. Five of the identified sites are proline-directed targets of activated erk
- MAPK3 (Mitogen-activated protein kinase 3) down-regulates the activity of RAF1 by phosphorylation at Ser289 (RSHSESAsPSALSSS), Ser296 (SPSALSSsPNNLSPT).
  Evidence (PMID 15664191; Mus musculus): Here, we identify six residues of Raf-1 (S29, S43, S289, S296, S301, and S642) that become hyperphosphorylated in a manner coincident with Raf-1 inactivation.   Five of the identified sites are proline-directed targets of activated ERK, and phosphorylation of all six sites requires MEK signaling, indicating a negative feedback mechanism. Hyperphosphorylation of these six sites inhibits the Ras/Raf-1 interaction and desensitizes Raf-1 to additional stimuli. FLAG-Raf-1 phosphorylated by activated ERK2
- PRKAA1 (5'-AMP-activated protein kinase catalytic subunit alpha-1) down-regulates RAF1 by phosphorylation at Ser621 (PKINRSAsEPSLHRA), Ser259 (SQRQRSTsTPNVHMV); acting in AMPK.
  Evidence (PMID 9091312; Homo sapiens): Ampk also phosphorylated full-length, kinase-defective raf-1 (k375m) to generate two [32p]phosphopeptides, one co-migrating with synthetic tryptic peptide containing phospho-ser621 and the other with phospho-ser259. The catalytic subunit of PKA also phosphorylated Ser621 in vitro, while its overexpression in intact cells resulted in increased phosphorylation of Ser621 and decreased activity of Raf-1. These results suggest that phosphorylation of Ser621 inactivates Raf-1, but do not prove that PKA is responsible for this in vivo.
  Evidence (PMID 11971957; Homo sapiens): Mutation of serine 259 increased the basal raf-1 activity and rendered it largely resistant to inhibition by pka.
- PRKACA (cAMP-dependent protein kinase catalytic subunit alpha) down-regulates the activity of RAF1 by phosphorylation at Ser259 (SQRQRSTsTPNVHMV), Ser621 (PKINRSAsEPSLHRA), Ser43 (FGYQRRAsDDGKLTD), Ser233 (VSSQHRYsTPHAFTF).
  Evidence (PMID 12801936; Chlorocebus aethiops, COS cell): Protein kinase A blocks Raf-1 activity by stimulating 14-3-3 binding and blocking Raf-1 interaction with Ras. Cyclic AMP (cAMP) blocks Raf-1 activation by stimulating its phosphorylation on serine 43 (Ser43), serine 233 (Ser233), and serine 259 (Ser259).
  Evidence (PMID 11971957; Homo sapiens): We have mapped all camp-induced phosphorylation sites in raf-1, showing that serines 43, 259, and 621 are phosphorylated by pka in vitro and induced by camp in vivo
- PRKACA (cAMP-dependent protein kinase catalytic subunit alpha) down-regulates RAF1 by phosphorylation at Ser43 (FGYQRRAsDDGKLTD), Ser259 (SQRQRSTsTPNVHMV).
  Evidence (PMID 11971957; Homo sapiens): Serine 43 phosphorylation decreased the binding to ras in serum-starved but not in mitogen-stimulated cells. However, the kinase activity of a rafs43a mutant was fully inhibited by pka.
  Evidence (PMID 11971957; Homo sapiens): Serines 43, 259, and 621 are phosphorylated by PKA in vitro and induced by cAMP in vivo.cAMP increased Raf-1 serine 259 phosphorylation in a PKA-dependent manner with kinetics that correlated with ERK deactivation.
- PRKCA (Protein kinase C alpha type) down-regulates RAF1 by phosphorylation at Ser43 (FGYQRRAsDDGKLTD).
  Evidence (PMID 7935389; Homo sapiens): Pka can inhibit raf-1 function directly via phosphorylation of the raf-1 kinase domain
- HECTD3 (E3 ubiquitin-protein ligase HECTD3) destabilizes RAF1 by polyubiquitination.
  Evidence (PMID 28636940; Homo sapiens, HEK-293 cell): By western blot, we observed robust degradation of endogenous native CRAF in untransformed HEK293 cells treated with control siRNA 24 hr after the addition of AUY922, but this was substantially reduced in cells in which HECTD3 was knocked down, confirming that endogenous CRAF is a bona fide degradation target of HECTD3
- PRKCA (Protein kinase C alpha type) acts, with unknown effect, on RAF1 by phosphorylation at Ser499 (VKSRWSGsQQVEQPT), Ser233 (VSSQHRYsTPHAFTF), Ser497 (ATVKSRWsGSQQVEQ).
  Evidence (PMID 12551925; Homo sapiens): For example, PKCα phosphorylates Raf-1 at serine 499 (13), but mutation of this residue did not impede activation of Raf-1 by the physiological stimulators Ras and Lck. Similarly, both v-Src and phorbol esters were able to activate Raf-1 even though the PKC phosphorylation sites at serine 497 and serine 499 were mutated to alanine (14). Thus, although some PKC phosphorylation sites on Raf-1 have been identified, these sites do not appear to be required for activation of Raf-1.
- RAF1 (RAF proto-oncogene serine/threonine-protein kinase) acts, with unknown effect, on RAF1 by phosphorylation at Thr268 (PNVHMVStTLPVDSR).
  Evidence (PMID 8349614; in vitro): Furthermore, we find that Thr268 is the predominant Raf-1 residue phosphorylated in in vitro autokinase assays.